Reaction: a linoleate-containing triacyl-sn-glycerol + H2O = a fatty acid + a diacyl-sn-glycerol
Not balanced or not checked.

The same reaction in each source database:
- MetaCyc: a triacyl-sn-glycerol + H2O => a diacyl-sn-glycerol + a fatty acid + H+

Names: triacylglycerol lipase
EC numbers: 3.1.1.3 (triacylglycerol lipase)
Source identifiers: MetaCyc RXN-21399
MetaNetX MNXR193101
